A KEGG ortholog group

The ortholog described above: small nucleolar RNA SNORD126
KEGG ortholog K27141
Symbol: SNORD126

Genes in model organisms
  Homo sapiens (human): SNORD126
  Rattus norvegicus (rat): 120097276
